Pathway figure: Activity of DVR
Paper: Divinyl Chlorophyll(ide) a Can Be Converted to Monovinyl Chlorophyll(ide) a by a Divinyl Reductase in Rice. Pingrong Wang, et al. Plant Physiol. 2010 Jul;153(3):994-1003. PMC2899930, F6

Caption: Activity of DVR. DVR activities described previously (A) and proposed in this study (B). In current Chl biosynthetic pathway, there are the two DVR activities that have been confirmed (A), i.e. DV-Chlide a is converted to MV-Chlide a by the Arabidopsis DVR () and DV-Pchlide a is converted to MV-Pchlide a by the green sulfur bacterium DVR (BciA; ). Here we succeeded to demonstrate the third DVR activity, i.e. DV-Chl a is converted to MV-Chl a by OsDVR (B).CHLG, Chl synthase; POR, Pchlide oxidoreductase.
